Category: Normal breast tissues
Organism: Homo sapiens
Source: UniProt tissue, tissue

Members (4):
1. DLG5, ECM1, TMEM170B, TPM1